lipid II flippase (murJ, UniProt P0AF16)

Organism: Escherichia coli K-12

Transport:
ditrans,octacis-undecaprenyldiphospho-N-acetyl-(N-acetylglucosaminyl)muramoyl-L-alanyl-γ-D-glutamyl-meso-2,6-diaminopimeloyl-D-alanyl-D-alanine: Cytosol => Periplasmic Space; transporter in Inner Membrane

Function:
Involved in peptidoglycan biosynthesis. Transports lipid-linked peptidoglycan precursors from the inner to the outer leaflet of the cytoplasmic membrane.